UDP-N-acetyl-alpha-D-glucosamine biosynthesis in Lactobacillus johnsonii (strain CNCM I-12250 / La1 / NCC 533)

Class: Nucleotide-sugar biosynthesis

Sub-pathway: N-acetyl-alpha-D-glucosamine 1-phosphate from alpha-D-glucosamine 6-phosphate (route II)
Step 2 of 2: Bifunctional protein GlmU, gene glmU (LJ_0208), UniProt Q74LH7, EC 2.7.7.23, 2.3.1.157
  alpha-D-glucosamine 1-phosphate + acetyl-CoA = N-acetyl-alpha-D-glucosamine 1-phosphate + CoA + H(+) [RHEA:13725]
  N-acetyl-alpha-D-glucosamine 1-phosphate + UTP + H(+) = UDP-N-acetyl-alpha-D-glucosamine + diphosphate [RHEA:13509]
  Cofactors: Mg(2+)
  Location: Cytoplasm
  Function: Catalyzes the last two sequential reactions in the de novo biosynthetic pathway for UDP-N-acetylglucosamine (UDP-GlcNAc). The C-terminal domain catalyzes the transfer of acetyl group from acetyl coenzyme A to glucosamine-1-phosphate (GlcN-1-P) to produce N-acetylglucosamine-1-phosphate (GlcNAc-1-P), which is converted into UDP-GlcNAc by the transfer of uridine 5-monophosphate (from uridine 5-triphosphate), a reaction catalyzed by the N-terminal domain.
  Evidence for the pathway: by sequence model

Sub-pathway: UDP-N-acetyl-alpha-D-glucosamine from N-acetyl-alpha-D-glucosamine 1-phosphate
Step 1 of 1: Bifunctional protein GlmU, gene glmU (LJ_0208), UniProt Q74LH7, EC 2.7.7.23, 2.3.1.157
  alpha-D-glucosamine 1-phosphate + acetyl-CoA = N-acetyl-alpha-D-glucosamine 1-phosphate + CoA + H(+) [RHEA:13725]
  N-acetyl-alpha-D-glucosamine 1-phosphate + UTP + H(+) = UDP-N-acetyl-alpha-D-glucosamine + diphosphate [RHEA:13509]
  Cofactors: Mg(2+)
  Location: Cytoplasm
  Function: Catalyzes the last two sequential reactions in the de novo biosynthetic pathway for UDP-N-acetylglucosamine (UDP-GlcNAc). The C-terminal domain catalyzes the transfer of acetyl group from acetyl coenzyme A to glucosamine-1-phosphate (GlcN-1-P) to produce N-acetylglucosamine-1-phosphate (GlcNAc-1-P), which is converted into UDP-GlcNAc by the transfer of uridine 5-monophosphate (from uridine 5-triphosphate), a reaction catalyzed by the N-terminal domain.
  Evidence for the pathway: by sequence model
